A compound

Properties:
- Formula: C10H20O
- Exact mass: 156.1514
- Mol weight: 156.26

Reactions:
- this compound + NADP+ <=> (S)-(-)-Citronellal + NADPH + H+ (R08085, EC 1.1.1.183)
- this compound + NAD+ <=> (S)-(-)-Citronellal + NADH + H+ (R10126, EC 1.1.1.-)

Pathways:
- Pinene, camphor and geraniol degradation (map00907)
- Microbial metabolism in diverse environments (map01120)

Classification:
- Lipids > PR  Prenol lipids > PR01 Isoprenoids > PR0102 C10 isoprenoids (monoterpenes) > PR010201 Acyclic monoterpenoids
- Phytochemical compounds > Terpenoids > Monoterpenoids (C10) > Linear monoterpenes

The compound described above: (-)-Citronellol
KEGG compound C11386

Cross-references:
- CAS: 7540-51-4
- PubChem: 13560
- ChEBI: 88
- LIPIDMAPS: LMPR0102010012
- KNApSAcK: C00000844
- J-GLOBAL: J67.958E
